Curated chemical-gene interactions, Comparative Toxicogenomics Database
Organism: Homo sapiens

The compound results in increased expression of mRNA:
- CYP11B1, CYP11B2, NOX1, NOX4, NR3C1, NR3C2, PPARG, STAR (PMID 25617244)

The compound results in increased expression of protein:
- CYBB, NR4A2, STAR (PMID 25617244)

The compound results in increased phosphorylation of protein:
- CREB1, STAT3 (PMID 25617244)

The compound results in decreased expression of protein:
- NOX4, NOX5 (PMID 25617244)

The compound results in decreased activity of protein:
- CETP (PMID 18414186)

Interactions in context:
- Acetylcysteine inhibits the reaction [the compound results in increased expression of CYP11B1 mRNA] (PMID 25617244)
- Acetylcysteine inhibits the reaction [the compound results in increased expression of CYP11B2 mRNA] (PMID 25617244)
- Rotenone inhibits the reaction [the compound results in increased expression of CYP11B2 mRNA] (PMID 25617244)
- setanaxib inhibits the reaction [the compound results in increased expression of CYP11B2 mRNA] (PMID 25617244)
- Acetylcysteine inhibits the reaction [the compound results in increased expression of NR3C1 mRNA] (PMID 25617244)
- setanaxib inhibits the reaction [the compound results in increased expression of NR3C1 mRNA] (PMID 25617244)
- 2-acetylphenothiazine inhibits the reaction [the compound results in increased expression of NR3C2 mRNA] (PMID 25617244)
- Acetylcysteine inhibits the reaction [the compound results in increased expression of NR3C2 mRNA] (PMID 25617244)
- setanaxib inhibits the reaction [the compound results in increased expression of NR3C2 mRNA] (PMID 25617244)
- Acetylcysteine inhibits the reaction [the compound results in increased expression of STAR mRNA] (PMID 25617244)
- Rotenone inhibits the reaction [the compound results in increased expression of STAR mRNA] (PMID 25617244)
- setanaxib inhibits the reaction [the compound results in increased expression of STAR mRNA] (PMID 25617244)

Effects on cell and tissue processes:
- 2-acetylphenothiazine inhibits the reaction [the compound results in increased positive regulation of aldosterone biosynthetic process], in Adipocytes, Cell Line (PMID 25617244)
- Acetylcysteine inhibits the reaction [the compound results in increased positive regulation of aldosterone biosynthetic process], in Adipocytes, Cell Line (PMID 25617244)
- the compound results in increased positive regulation of aldosterone biosynthetic process, in Adipocytes, Cell Line (PMID 25617244)
- Rotenone inhibits the reaction [the compound results in increased positive regulation of aldosterone biosynthetic process], in Adipocytes, Cell Line (PMID 25617244)
- setanaxib inhibits the reaction [the compound results in increased positive regulation of aldosterone biosynthetic process], in Adipocytes, Cell Line (PMID 25617244)
- the compound results in increased positive regulation of hydrogen peroxide biosynthetic process, in Adipocytes, Cell Line (PMID 25617244)
- the compound results in increased positive regulation of superoxide anion generation, in Adipocytes, Cell Line (PMID 25617244)

Compound: anacetrapib (MeSH C530884)
